Organism: Escherichia coli O6:H1 (strain CFT073 / ATCC 700928 / UPEC)

Member: Cytochrome c-type protein NrfB, gene nrfB (c5067), UniProt P0ABL2
  Location: Periplasm
  Function: Plays a role in nitrite reduction.

Pathway: nitrogen metabolism (energy metabolism) in Escherichia coli O6:H1 (strain CFT073 / ATCC 700928 / UPEC).
